Organism: Pelodictyon phaeoclathratiforme (strain DSM 5477 / BU-1)

Member: 3-deoxy-manno-octulosonate cytidylyltransferase, gene kdsB (Ppha_2414), UniProt B4SES6, EC 2.7.7.38
  3-deoxy-alpha-D-manno-oct-2-ulosonate + CTP = CMP-3-deoxy-beta-D-manno-octulosonate + diphosphate [RHEA:23448]
  Location: Cytoplasm
  Function: Activates KDO (a required 8-carbon sugar) for incorporation into bacterial lipopolysaccharide in Gram-negative bacteria.
  Evidence for the pathway: by sequence model

Pathway: lipopolysaccharide biosynthesis (bacterial outer membrane biogenesis) in Pelodictyon phaeoclathratiforme (strain DSM 5477 / BU-1).
